Organism: Mus musculus
Source: PhosphoSitePlus regulatory sites

Modified sites with a known effect (1):
- S410 phosphorylation: FVQKSMGsQEDDSGN | process: DNA repair, induced | PMID 25855810

Protein: Cops3 (COP9 signalosome subunit 3)
Protein type: Ubiquitin conjugating system
UniProt: O88543
